MNXR170927: reaction in the MetaNetX namespace

Reaction: L-glutaminyl-[protein] (MNXM1089968) + S-adenosyl-L-methionine (MNXM1363767) = N(5)-methyl-L-glutaminyl-[protein] (MNXM1090994) + S-adenosyl-L-homocysteine (MNXM1102167)
Not balanced or not checked.
Compounds:
- L-glutaminyl-[protein] (MNXM1089968; rheaG:10207)
- S-adenosyl-L-methionine (MNXM1363767; chebi:59789), C15H23N6O5S, charge 1, SMILES C[S+](CC[C@H]([NH3+])C(=O)[O-])C[C@H]1O[C@@H](N2C=NC3=C2N=CN=C3N)[C@H](O)[C@@H]1O
- N(5)-methyl-L-glutaminyl-[protein] (MNXM1090994; rheaG:14895)
- S-adenosyl-L-homocysteine (MNXM1102167; chebi:57856), C14H20N6O5S, charge 0, SMILES NC1=NC=NC2=C1N=CN2[C@@H]1O[C@H](CSCC[C@H]([NH3+])C(=O)[O-])[C@@H](O)[C@H]1O

The same reaction in each source database:
- Rhea 57452: L-glutaminyl-[protein] + S-adenosyl-L-methionine = N(5)-methyl-L-glutaminyl-[protein] + S-adenosyl-L-homocysteine + H(+)
